Reaction: ATP + 2 L-methionine = ADP + Met Met + phosphate
Not balanced or not checked.

The same reaction in each source database:
- BiGG: ADP C10H12N5O10P2 + H+ + Phosphate + Met Met C10H20N2O3S2 = ATP C10H12N5O13P3 + 2 L-Methionine

Names: L amino acid ligase met met

Source identifiers: BiGG LAAL23
MetaNetX MNXR145363
